sulisobenzone
Danio rerio, Comparative Toxicogenomics Database, MeSH C009361

Sulisobenzone results in increased expression of mRNA:
- cyp19a1a, cyp19a1b, esr1, esr2b, hhex, hsd17b3, pax8, vtg1, vtg3 (PMID 20937294)

Sulisobenzone results in decreased expression of mRNA:
- esr1, esr2b, vtg1, vtg3 (PMID 20937294)
